OptFlux repository model iAC560: Reactions with no subsystem
Organism: Leishmania major strain Friedlin
1 reaction.

1. L.major Biomass Final (BIOMASS_LM3)
   0.0013 1 2 Diacylglycerol L major + 0.4281 L Alanine + 0.0628 AMP + 0.2557 L Arginine + 0.0932 L Asparagine + 0.1728 L Aspartate + 32.26 ATP + 0.0021 Cardiolipin L major + 0.1006 CMP + 0.0672 L Cysteine + 0.0099 dAMP + 0.0147 dCMP + 0.0147 dGMP + 0.0099 dTMP + 0.0565 Ergosterol + 0.1458 L Glutamine + 0.2134 L Glutamate + 0.2297 Glycine + 0.1023 GMP + 32.26 H2O + 0.096 L Histidine + 0.106 L Isoleucine + 0.3271 L Leucine + 0.1184 L Lysine + 0.0015 monoacylglycerol L major + 0.0034 Mannan + 0.0804 L Methionine + 0.062 Phosphatidylcholine L major + 0.0268 phosphatidylethanolamine + 0.1049 L Phenylalanine + 0.2059 L Proline + 0.0092 phosphatidyl 1D myo inositol L major + 0.0333 Putrescine + 0.3193 L Serine + 0.0067 Spermidine + 0.2134 L Threonine + 0.0256 Triglyceride L major + 0.0384 L Tryptophan + 0.0853 L Tyrosine + 0.0593 UMP + 0.255 L Valine + 0.0123 Zymosterol => 32.26 ADP + 32.26 H + 32.26 Phosphate  (cytosol)